MNXR131251: beta-glucosidase

Reaction: (S)-eriodictyol + beta-D-glucose = eriodictyol-7-O-beta-D-glucoside + H2O
Mass and charge balanced.
Compounds:
- (S)-eriodictyol (MNXM1326; chebi:28412), C15H12O6, charge 0, SMILES O=C1C[C@@H](C2=CC(O)=C(O)C=C2)OC2=C1C(O)=CC(O)=C2
- beta-D-glucose (MNXM1364060; chebi:15903), C6H12O6, charge 0, SMILES OC[C@H]1O[C@@H](O)[C@H](O)[C@@H](O)[C@@H]1O
- eriodictyol-7-O-beta-D-glucoside (MNXM1368636; chebi:139458), C21H22O11, charge 0, SMILES O=C1C[C@@H](C2=CC(O)=C(O)C=C2)OC2=C1C(O)=CC(O[C@@H]1O[C@H](CO)[C@@H](O)[C@H](O)[C@H]1O)=C2
- H2O (WATER; mnx:WATER), H2O, charge 0, SMILES [H]O[H]
EC numbers: 3.2.1.21 (beta-glucosidase)

The same reaction in each source database:
- Rhea 69675: eriodictyol-7-O-beta-D-glucoside + H2O = (S)-eriodictyol + beta-D-glucose
- SABIO-RK 12347: H2O + Eriodictyol 7-O-beta-D-glucoside = beta-D-Glucose + Eriodictyol
